A lipid-related gene of Saccharomyces cerevisiae S288c (LIPID MAPS Proteome Database).

EC Number: 6.2.1.3
Biophysicochemical Properties: Temperature dependence: Optimum temperature is 25 degrees Celsius.;
Biophysicochemical Properties: Temperature dependence: Optimum temperature is 25 degrees Celsius.;
Catalytic Activity: ATP + a long-chain fatty acid + CoA = AMP + diphosphate + an acyl-CoA.
Cofactor: Name=Mg(2+); Xref=ChEBI:CHEBI:18420; Evidence= ;
Cofactor: Name=Mg(2+); Xref=ChEBI:CHEBI:18420; Evidence={ECO:0000250};
Function: Esterification, concomitant with transport, of endogenous long-chain fatty acids into metabolically active CoA thioesters for subsequent degradation or incorporation into phospholipids. This enzyme acts preferentially on C16 and C18 fatty acids with a cis-double bond at C-9-C-10.
Similarity: Belongs to the ATP-dependent AMP-binding enzyme family
Similarity: Belongs to the ATP-dependent AMP-binding enzyme family. {ECO:0000305}.
Subunit: Interacts with FRK1
Subunit: Interacts with FRK1. {ECO:0000269 PubMed:20489023}.
KEGG pathways: beta-Oxidation, acyl-CoA synthesis; Fatty acid biosynthesis; Fatty acid degradation; Fatty acid metabolism; Metabolic pathways; Peroxisome
BioCyc pathways: fatty acid activation; fatty acid beta-oxidation (peroxisome); fatty acid oxidation (non-cyclic)
GO function: ATP binding (IEA); long-chain fatty acid-CoA ligase activity (IDA); very long-chain fatty acid-CoA ligase activity (IDA)
GO process: long-chain fatty acid metabolic process (IGI)
Domains: AMP-binding, conserved site; AMP-dependent synthetase/ligase

The entry described above is FAA3, long-chain fatty acid-CoA ligase FAA3 (Saccharomyces cerevisiae S288c).